One subsystem of OptFlux repository model iOD907, a genome-scale metabolic model of Kluyveromyces lactis NRRL Y-1140: 1 reaction and 1 gene.

1. R00742 C3 (ATP+Acetyl-CoA+HCO3-+H+=>ADP+Orthophosphate+Malonyl-CoA), EC 6.4.1.2
   C00024 Acetyl-CoA + C00002 ATP + C00288 HCO3- + C00080 H+ -> C00083 Malonyl-CoA + C00008 ADP + C00009 Orthophosphate  (cytoplasmic)
   Genes: ACC1_KLULA_KLLA0F06072g
   KEGG R00742

Subsystem: Carbon fixation pathways in prokaryotes and Propanoate metabolism and Pyruvate metabolism and Tetracycline biosynthesis